Class: enzyme

Members:
- sphingosine-1-phosphate phosphatase 1: SGPP1 (sphingosine-1-phosphate phosphatase 1)
- sphingosine-1-phosphate phosphatase 2: SGPP2 (sphingosine-1-phosphate phosphatase 2)

Target family: Sphingosine 1-phosphate phosphatase